Pathway: coenzyme F0 biosynthesis
Organism: Methanococcus maripaludis (strain C7 / ATCC BAA-1331)

Class: Cofactor biosynthesis

Member: 7,8-didemethyl-8-hydroxy-5-deazariboflavin synthase, gene cofG (MmarC7_0124), UniProt A6VFG8, EC 4.3.1.32
  5-amino-5-(4-hydroxybenzyl)-6-(D-ribitylimino)-5,6-dihydrouracil + S-adenosyl-L-methionine = 7,8-didemethyl-8-hydroxy-5-deazariboflavin + 5'-deoxyadenosine + L-methionine + NH4(+) + H(+) [RHEA:55204]
  Cofactors: [4Fe-4S] cluster
  Evidence for the pathway: by sequence model
Member: 5-amino-6-(D-ribitylamino)uracil--L-tyrosine 4-hydroxyphenyl transferase, gene cofH (MmarC7_1053), UniProt A6VI43, EC 2.5.1.147
  5-amino-6-(D-ribitylamino)uracil + L-tyrosine + S-adenosyl-L-methionine = 5-amino-5-(4-hydroxybenzyl)-6-(D-ribitylimino)-5,6-dihydrouracil + 2-iminoacetate + 5'-deoxyadenosine + L-methionine + H(+) [RHEA:55200]
  Cofactors: [4Fe-4S] cluster
  Function: Catalyzes the radical-mediated synthesis of 5-amino-5-(4-hydroxybenzyl)-6-(D-ribitylimino)-5,6-dihydrouracil from 5-amino-6-(D-ribitylamino)uracil and L-tyrosine.
  Evidence for the pathway: by sequence model
